MNXR134273: D-Glucose 6-sulfate sulfohydrolase

Reaction: beta-D-glucose + H(+) + sulfate = D-glucose 6-sulfate + H2O
Mass and charge balanced.
EC numbers: 3.1.6.3 (glycosulfatase)

The same reaction in each source database:
- ModelSEED rxn01170 (D-Glucose 6-sulfate sulfohydrolase; R00534; glucosulfatase; glycosulfatase; sugar-sulfate sulfohydrolase): H2O + D-Glucose 6-sulfate = Sulfate + H+ + beta-D-Glucose
